Operon: ydaM
Species: Escherichia coli K-12 MG1655
Database: RegulonDB 14.5
Location: 1406563-1407795, reverse strand
Promoter sequences: the transcription start is the capital letter

Genes in order:
1. dgcM (b1341): diguanylate cyclase DgcM

Transcription units:
- dgcM; repressed by RprA, OmrA, OmrB. Weak evidence, PMID 17010156.
